Organism: Escherichia coli K-12 MG1655
EC: 4.1.3.6, 2.8.3.10
Location: Cytoplasm
General function: Involved in citrate CoA-transferase activity
Specific function: Represents a citrate:acetyl-ACP transferase

## Metabolites
(3S)-Citryl-CoA; Acetic acid; Acetyl-CoA; Citric acid; Oxalacetic acid

## Gene Ontology
Component: cell part; citrate lyase complex; cytoplasm; intracellular part; macromolecular complex; protein complex
Function: catalytic activity; citrate CoA-transferase activity; CoA-transferase activity; transferase activity; transferase activity, transferring sulfur-containing groups
Process: acetyl-CoA metabolic process; cellular metabolic process; coenzyme metabolic process; cofactor metabolic process; metabolic process

## References
PMID 9278503, PMID 16738553, PMID 8905232

Protein: Citrate lyase alpha chain (citF, b0615, UniProt P75726); also called Citrase alpha chain, Citrate (pro-3S)-lyase alpha chain, Citrate CoA-transferase subunit